Pentafunctional AROM polypeptide (gene (REFSEQ) HYPOTHETICAL PROTEIN, UniProt P0CM23, HMDBP12939)

Organism: Cryptococcus deneoformans B-3501A
EC: 4.2.3.4, 2.5.1.19, 2.7.1.71, 4.2.1.10, 1.1.1.25
Specific function: The AROM polypeptide catalyzes 5 consecutive enzymatic reactions in prechorismate polyaromatic amino acid biosynthesis.
Domains: SKI (PF01202), Shikimate_DH (PF01488), Shikimate_dh_N (PF08501), DHQ_synthase (PF01761), DHquinase_I (PF01487), EPSP_synthase (PF00275), SDH_C (PF18317)

Pathways
Biosynthesis of amino acids (map01230); Biosynthesis of secondary metabolites (map01110); chorismate biosynthesis; Phenylalanine, tyrosine and tryptophan biosynthesis (map00400)

Associated metabolites
D-Erythrose

Gene Ontology
Biological process: cellular amino acid biosynthetic process; aromatic amino acid family biosynthetic process; chorismate biosynthetic process
Cellular component: cytoplasm
Molecular function: metal ion binding; ATP binding; shikimate kinase activity; 3-dehydroquinate dehydratase activity; 3-dehydroquinate synthase activity; 3-phosphoshikimate 1-carboxyvinyltransferase activity; shikimate 3-dehydrogenase (NADP+) activity

References
PMID 15653466